Regulon: T-box(Ser) regulon
Species: Streptococcus equi subsp. zooepidemicus MGCS10565
Database: RegPrecise 3
Biological process: Amino acid metabolism
Effector: Ser-tRNA
Regulator family: RF00230
Regulog: T-box(Ser) - Streptococcaceae
Regulator type: RNA regulatory element
Size: 1 genes in 1 operons
Method: comparative genomics reconstruction; positions are relative to the first gene's start codon

Regulated operons:
- serS. Element: TATAATAGGTCTAGC... at -278 (score 69.2). Genes: serS (Sez_0418): Seryl-tRNA synthetase (EC 6.1.1.11).
